HOXA11 (Homo sapiens): relations recorded in PhosphoSitePlus

HOXA11 has its phosphorylation controlled by PRKDC [PMID 27239043].